Pathway figure: Overall workflow of the experiments to study the complete degradation pathway of 4-HPA from A
Paper: Discovery and biochemical characterization of enzymes completing the 4-hydroxyphenylacetate pathway in Acinetobacter baumannii TH. Wachirawit Chinantuya, et al. J Biol Chem. 2025 Dec;301(12). PMC12718150, F2

Caption: The overall workflow of the experiments to study the complete degradation pathway of 4-HPA from A. baumannii TH. The experimental setup consists of the expression and purification of all enzymes involved in the pathway, identification of pathway intermediates using LC-MS/MS, establishment of one-pot biosynthesis of CHMS, di-acid, and tri-acid, as well as the study of protein-protein interactions and oligomeric states through size exclusion techniques. Additionally, activity assays and product analyses are conducted using LC-MS/MS
